# Bone morphogenetic protein 7 (gene BMP7, UniProt P18075, HMDBP02693, locus 20q13); also called BMP-7, Eptotermin alfa, OP-1, Osteogenic protein 1

Organism: Homo sapiens
Location: Secreted
General function: Involved in growth factor activity
Specific function: Induces cartilage and bone formation. May be the osteoinductive factor responsible for the phenomenon of epithelial osteogenesis. Plays a role in calcium regulation and bone homeostasis
Domains: TGF_beta (PF00019), TGFb_propeptide (PF00688)

## Associated metabolites
Calcium; TGF-beta

## Gene Ontology
Function: growth factor activity; binding; protein binding; receptor binding
Process: growth

## References
PMID 15489334, PMID 11780052, PMID 15020244, PMID 2357959, PMID 2263636, PMID 17977014, PMID 8570652